Defective C1GALT1C1 causes TNPS

Organism: Homo sapiens
Source: Reactome R-HSA-5083632

Glycoprotein-N-acetylgalactosamine 3-beta-galactosyltransferase 1 (C1GALT1; MIM:610555) mediates the transfer of Galactose (Gal) from UDP-galactose to single O-linked GalNAc residues (Tn antigens) to form Core 1 structures on glycoproteins. C1GALT1 is active when in complex with the molecular chaperone C1GALT1C1 (aka COSMC; MIM:300611) which assists the folding and/or stability of C1GALT1. Defects in C1GALT1C1 causes somatic Tn polyagglutination syndrome (TNPS; MIM:300622), characterised by the polyagglutination of erythrocytes by naturally occurring anti-Tn antibodies following exposure of the Tn antigen on their surface. Defects in C1GALT1C1 render C1GALT1 inactive and results in the accumulation of the incompletely glycosylated Tn antigen. The Tn antigen is tumour-associated, found in a majority of human carcinomas, and is not normally expressed in peripheral tissues or blood cells (Crew et al. 2008, Ju et al. 2014). C1GALT1 and C1GALT1C1 belong to the CAZy family GT31 (www.cazy.org).
References, PMID: 18537974, 24643043

Part of: Diseases associated with O-glycosylation of proteins

Steps:

Reaction 1: Defective C1GALT1C1 does not bind C1GALT1
Failed reaction: it does not take place, and no products form. Normal inputs: Tn antigens + UDP-Gal
Takes place in: Golgi lumen
Defective catalyst: C1GALT1:C1GALT1C1 mutants [Golgi membrane], lacking its normal N-acetylgalactosaminide beta-1,3-galactosyltransferase activity (EC 2.4.1.122)
Glycoprotein-N-acetylgalactosamine 3-beta-galactosyltransferase 1 (C1GALT1; MIM:610555) mediates the transfer of Galactose (Gal) from UDP-galactose to single O-linked GalNAc residues (Tn antigens) to form Core 1 structures on glycoproteins. C1GALT1 is active when in complex with the molecular chaperone C1GALT1C1 (aka COSMC; MIM:300611) which assists the folding and/or stability of C1GALT1. Defects in C1GALT1C1 causes somatic Tn polyagglutination syndrome (TNPS; MIM:300622), characterised by the polyagglutination of erythrocytes by naturally occurring anti-Tn antibodies following exposure of the Tn antigen on their surface. Defects in C1GALT1C1 render C1GALT1 inactive and results in the accumulation of the incompletely glycosylated Tn antigen. The Tn antigen is tumour-associated, found in a majority of human carcinomas, and is not normally expressed in peripheral tissues or blood cells (Crew et al. 2008, Ju et al. 2014). C1GALT1 and C1GALT1C1 belong to the CAZy family GT31 (www.cazy.org).
Defects in C1GALT1C1 render C1GALT1 inactive and results in the accumulation of the incompletely glycosylated Tn antigen. Mutations in C1GALT1C1 causing TNPS include R68*, D131E, E152K, S193P and M1I (Ju & Cummings 2005, Crew et al. 2008).
Where:
  Tn antigens = any of GalNAc-MUC1(24-1255), GalNAc-MUC12, GalNAc-MUC13, GalNAc-MUC15, GalNAc-MUC16, GalNAc-MUC17, Tn antigen (MUC19), GalNAc-MUC2, GalNAc-MUC20, GalNAc-MUC21, GalNAc-MUC3A, Tn antigen (MUC3B), GalNAc-MUC4, GalNAc-MUC5AC, Tn antigen (MUC5B), Tn antigen (MUC6), GalNAc-MUC7, GalNAc-MUCL1
  GalNAc-MUC1(24-1255): with O-(N-acetylamino)galactosyl-L-serine
  GalNAc-MUC12: with O-(N-acetylamino)galactosyl-L-serine
  GalNAc-MUC13: with O-(N-acetylamino)galactosyl-L-serine
  GalNAc-MUC15: with O-(N-acetylamino)galactosyl-L-serine
  GalNAc-MUC16: with O-(N-acetylamino)galactosyl-L-serine
  GalNAc-MUC17: with O-(N-acetylamino)galactosyl-L-serine
  Tn antigen (MUC19): with O-(N-acetylamino)galactosyl-L-serine
  GalNAc-MUC2: with O-(N-acetylamino)galactosyl-L-serine
  GalNAc-MUC20: with O-(N-acetylamino)galactosyl-L-serine
  GalNAc-MUC21: with O-(N-acetylamino)galactosyl-L-serine
  GalNAc-MUC3A: with O-(N-acetylamino)galactosyl-L-serine
  Tn antigen (MUC3B): with O-(N-acetylamino)galactosyl-L-serine
  GalNAc-MUC4: with O-(N-acetylamino)galactosyl-L-serine
  GalNAc-MUC5AC: with O-(N-acetylamino)galactosyl-L-serine
  Tn antigen (MUC5B): with O-(N-acetylamino)galactosyl-L-serine
  Tn antigen (MUC6): with O-(N-acetylamino)galactosyl-L-serine
  GalNAc-MUC7: with O-(N-acetylamino)galactosyl-L-serine
  GalNAc-MUCL1: with O-(N-acetylamino)galactosyl-L-serine
  UDP-Gal = UDP-alpha-D-galactose(2-)
  C1GALT1:C1GALT1C1 mutants = complex of 2 Mn2+, 2 C1GALT1C1 mutants, 2 C1GALT1
  C1GALT1C1 mutants = any of C1GALT1C1 D131E, C1GALT1C1 E152K, C1GALT1C1 M1I, C1GALT1C1 R68*, C1GALT1C1 S193P
References, PMID: 16251947, 18537974, 24643043

Genes (20): C1GALT1, C1GALT1C1, MUC1, MUC12, MUC13, MUC15, MUC16, MUC17, MUC19, MUC2, MUC20, MUC21, MUC3A, MUC3B, MUC4, MUC5AC, MUC5B, MUC6, MUC7, MUCL1